Organism: Mus musculus
Source: miRTarBase
Content: experimentally tested microRNA to target interactions; genes are those of the organism named

Weak evidence from HITS-CLIP聽, PMID 24038734 (2):
Rgs4 Vav3

microRNA: hsa-miR-4717-3p
